Caption: (a) Pathway for the synthesis of phosphatidic acid (PA). The 1-position of sn-glycero-3-phosphate (G3P) is acylated by G3P acyltransferase (PlsB). The intermediate, 1-acyl-sn-glycero-3-phosphate (LPA) is then esterified by PlsC to form PA, the precursor to all membrane glycerophospholipids. (b) A schematic of the PlsC active site mechanism. The solid arrows show the first step of the reaction leading to a negatively charged oxygen atom in the transition state stabilized by the backbone amide of Lys105. The dotted arrows show the resolution of the transition state leading to acyl transfer.
Paper: A two-helix motif positions the active site of lysophosphatidic acid acyltransferase for catalysis within the membrane bilayer. Rosanna M. Robertson, et al. Nat Struct Mol Biol. ;24(8):666-671. PMC5616210, F1
Pathway figure: A two-helix motif positions the active site of lysophosphatidic acid acyltransferase for catalysis within the membrane bilayer
